[125I]CXCL12α (human)
Type: peptide

Targets:
CXCR4 [CXCR4] (agonist, full agonist; pKd 7.4; human; PMID 18768385)
CXCR4 [CXCR4] (agonist, full agonist; pKd 8.1-8.4; human; PMID 9551924, 11104827)